# NR1H4-RXRA complex

Organism: Homo sapiens
Source: CORUM
Cell line: in vitro
Purification: x-ray crystallography
Reference: PMID 30275017

The bile salt export pump (BSEP) gene expression is mediated by the farnesoid X receptor (FXR), which binds as a heterodimer with the retinoid X receptor (RXRA) to the FXR response element (FXRE) located upstream of the BSEP gene (PMID: 12519787). Human RXRA andNR1H4 (FXR) from rat were also shown to form heterodimers (PMID: 7774010).

Subunits (2):
- NR1H4 (nuclear receptor subfamily 1 group H member 4): Bile acid receptor
- RXRA (retinoid X receptor alpha): Retinoic acid receptor RXR-alpha

Synonyms: FXR-RXRA complex
Functions: nucleus; regulation of DNA-templated transcription; cellular response to hormone stimulus; cellular response to retinoic acid
Drugs: Using real-time quantitative PCR experiments and HepG2 cells, it was shown that chenodiol (CDCA) increases the activity of the NR1H4-RXRA complex (PMID: 12519787). RXRA agonist alitretinoin (9-cis-retinoic acid) antagonizes CDCA-mediated induction. ABCD-assays suggest a decreased interaction of the NR1H4(FXR)-RXRA heterodimer with its DNA binding sequence and hence reduced FXR activation upon ursodiol (UDCA, ursodeoxycholic acid) (PMID: 25617503). Using electron mobility shift assay, it was shown that obeticholic acid binds the regulatory intronic region of site B segment of the hamster SR-BI gene and luciferase assay shows induction of transcription of SR-BI mediated by the NR1H4(FXR)-RXRA heterodimer (PMID: 30896855).
